Relations of Homo sapiens BRSK1 in Comparative Toxicogenomics Database, through Pathway Commons
This database curates links between chemicals and genes. Its gene-to-gene pairs are inferred by rule, often only because both genes are linked to the same chemical, so the cited papers may not show a direct effect.

BRSK1 has its expression controlled by TGFB1 [PMID 30165855].
BRSK1 is affected by 17beta-estradiol [PMID 30165855]; 4,4'-sulfonyldiphenol [PMID 31601247]; N(alpha)-methyl-L-tryptophan [PMID 31054353]; Rosiglitazone [PMID 25572481]; aflatoxin B1 [PMID 28458013]; aristolochic acid A [PMID 33212167]; atrazine [PMID 22378314]; diallyl trisulfide [PMID 34995734]; doxorubicin [PMID 29803840]; gold molecular entity [PMID 34973136]; hydroquinone O-beta-D-glucopyranoside [PMID 17103032]; kojic acid [PMID 16595896]; permethrin [PMID 37047231]; sunitinib [PMID 31533062]; temozolomide [PMID 31758290]; thapsigargin [PMID 29453283]; valproic acid [PMID 29154799].